A drug

[Properties]
- Formula: C31H51NO9. C18H36O2
- Exact mass: 865.6279
- Mol weight: 866.21

[Efficacy]
- Antibacterial

[Class]
- Antibacterial
- DG01551  Macrolide antibiotic
- DG01876  16-Membered ring macrolide antibiotic

The drug described above: Rosaramicin stearate (USAN)
KEGG drug D05761

[Classification]
- Drug groups > Antibacterial > DG01551  Macrolide antibiotic > DG01876  16-Membered ring macrolide antibiotic > DG01513  Rosaramicin
- Antimicrobials > Antibacterials > Protein biosynthesis inhibitor > Macrolide

[Comment]
- Chemical structure group: DG01513

[Cross-references]
- CAS: 51547-64-9
- PubChem: 47207422
- LigandBox: D05761
- NIKKAJI: J244.411I
